Organism: Shewanella sp. (strain W3-18-1)

Sub-pathway: phosphatidylethanolamine from CDP-diacylglycerol
Step 2 of 2: Phosphatidylserine decarboxylase proenzyme, gene psd (Sputw3181_0652), UniProt A1RFQ8, EC 4.1.1.65
  a 1,2-diacyl-sn-glycero-3-phospho-L-serine + H(+) = a 1,2-diacyl-sn-glycero-3-phosphoethanolamine + CO2 [RHEA:20828]
  Cofactors: pyruvate
  Location: Cell membrane; Peripheral membrane protein
  Evidence for the pathway: by sequence model

Pathway: phosphatidylethanolamine biosynthesis (phospholipid metabolism) in Shewanella sp. (strain W3-18-1).
